Type: protein
Organism: Homo sapiens

Curated causal relations that act on it:
FYN (Tyrosine-protein kinase Fyn) stabilizes [this protein] by phosphorylation at Tyr201 (SPLTTGVyVKMPPTE).
  Evidence (PMID 9973379; Homo sapiens): CTLA-4 can associate with the Src kinases Fyn and Lck and that transfection of Fyn or Lck, but not the unrelated kinase ZAP70, can induce tyrosine phosphorylation of CTLA-4 on residues Y201 and Y218. Phosphorylation of CTLA-4 Y201 in Jurkat cells correlated with cell surface accumulation of CTLA-4.

JAK2 (Tyrosine-protein kinase JAK2) stabilizes [this protein] by phosphorylation at Tyr201 (SPLTTGVyVKMPPTE).
  Evidence (PMID 10842319; Homo sapiens): Janus Kinase 2 (Jak2) was directly associated with a box 1-like motif in the cytoplasmic tail of CTLA-4 molecule. Jak2 phosphorylated Y-165 residue in the cytoplasmic region of CTLA-4. It has been reported that phosphorylation and dephosphorylation of tyrosine residue Y-165 in the cytoplasmic region of CTLA-4 play an important role in its negative signaling and cell surface expression. Some signaling molecules such as Src homology 2 protein tyrosine phosphatase 2 (SHP-2) and the p85 subunit of phosphatidylinositol 3 kinase (PI3 kinase) associate with phosphorylated tyrosine residue Y-165, through Src homology 2 (SH2) domains. On the other hand, the adapter complex proteins, AP-2 and AP-50 interact with the same tyrosine residue when unphosphorylated, resulting in clathrin-mediated endocytosis of CTLA-4 molecules.

LCK (Tyrosine-protein kinase Lck) stabilizes [this protein] by phosphorylation at Tyr201 (SPLTTGVyVKMPPTE).
  Evidence (PMID 9973379; Homo sapiens): Lck and Fyn, but not ZAP70, induce tyrosine phosphorylation of CTLA-4 in the cell line HEK293. Phosphorylation of CTLA-4 occurs on both Y201 and Y218. Phosphorylation of Y201 correlated with accumulation of CTLA-4 on the cell surface.

TXK (Tyrosine-protein kinase TXK) stabilizes [this protein] by phosphorylation at Tyr201 (SPLTTGVyVKMPPTE).
  Evidence (PMID 9813138; Homo sapiens): We demonstrate that rlk (resting lymphocyte kinase) is capable of phosphorylating ctla-4 at the yvkm motif. Consistent with this finding, rlk is capable of providing conditions for the binding of the sh2 domains of pi 3-kinase to the receptor. Ctla-4 is therefore the first known substrate for rlk suggesting the possibility that this kinase may participate in ctla-4 function

ipilimumab (antibody) down-regulates the activity of [this protein] by binding.
  Evidence (PMID 18049334; Homo sapiens, metastatic renal cell carcinoma cell): The inhibitory receptor [this protein] has a key role in peripheral tolerance of T cells for both normal and tumor-associated antigens. [this protein] blockade with ipilimumab induces cancer regression in some patients with metastatic clear cell renal cancer, even if they have not responded to other immunotherapies.

hsa-miR-138-5p (microRNA) represses the expression of [this protein] by post transcriptional regulation.
  Evidence (PMID 26658052; Mus musculus, BTO:0006483): We observed only a partial downregulation of CTLA-4 expression by miR-138, which could be due to insufficient miRNA delivery with our current technique or to the involvement of other yet undefined epigenetic regulators.

FYN (Tyrosine-protein kinase Fyn) acts, with unknown effect, on [this protein] by phosphorylation at Tyr218 (CEKQFQPyFIPIN).
  Evidence (PMID 9973379; Homo sapiens): CTLA-4 can associate with the Src kinases Fyn and Lck and that transfection of Fyn or Lck, but not the unrelated kinase ZAP70, can induce tyrosine phosphorylation of CTLA-4 on residues Y201 and Y218. Phosphorylation of CTLA-4 Y201 in Jurkat cells correlated with cell surface accumulation of CTLA-4.

LCK (Tyrosine-protein kinase Lck) acts, with unknown effect, on [this protein] by phosphorylation at Tyr218 (CEKQFQPyFIPIN).
  Evidence (PMID 9973379; Homo sapiens, HEK-293 cell): Lck and Fyn, but not ZAP70, induce tyrosine phosphorylation of CTLA-4 in the cell line HEK293. Phosphorylation of CTLA-4 occurs on both Y201 and Y218.the role of Y218 in CTLA-4 biology is not known at the present

Regulated entity: CTLA4
Identifier: P16410
Protein name: Cytotoxic T-lymphocyte protein 4